Candidate Homo sapiens genes, from OCR of the figure and alias matching: RUNX1, LPA, HMGB1

Caption: Trained immunity plays a pivotal role in the pathogenesis of several chronic diseases, including ASCVD, CKD, rheumatic diseases and age-related conditions. In ASCVD, various endogenous danger signals, such as WDs, oxLDL, LP(a), hyperglycemia, catecholamines, aldosterone and TMAO, induce trained immunity through the reprogramming of HSPCs and the activation of pathways such as Akt–mTOR, MLL family, RUNX1 and IL-1β. This reprogramming sustains inflammatory responses, contributing to the long-term progression of ASCVD. In CKD, uremic toxins (for example, IS and TMAO), hyperlipidemia and high salt levels activate innate immune cells and even non-immune cells (such as ECs), promoting chronic inflammation and progressive renal damage. Similarly, in rheumatic diseases, including RA, gout and SLE, persistent stimulation by endogenous DAMPs, such as autoantibodies, promotes chronic inflammation through trained immunity. In aging, or immunosenescence, there is a decline in adaptive immunity accompanied by a chronic low-grade systemic inflammatory state, termed inflammaging. Over time, trained immunity in response to sustained DAMPs and chronic inflammatory molecules can amplify this inflammation, increasing susceptibility to chronic inflammatory diseases associated with aging. These mechanisms highlight trained immunity as a critical factor in the development and persistence of inflammation-driven diseases across various organ systems and over the lifespan. The figure was created using BioRender.com
Paper: Trained immunity induced by DAMPs and LAMPs in chronic inflammatory diseases. Hee Young Kim, et al. Exp Mol Med. 2025 Oct;57(10). PMC12586657, F3
Pathway figure: Trained immunity and chronic diseases
